Pathway figure: Latent Pro-Survival Function for the Mir-290-295 Cluster in Mouse Embryonic Stem Cells
Paper: A Latent Pro-Survival Function for the Mir-290-295 Cluster in Mouse Embryonic Stem Cells. Grace X. Y. Zheng, et al. PLoS Genet. 2011 May;7(5):e1002054. PMC3088722, F6
Automatic matches of the figure's words to Homo sapiens gene names (unchecked): GAS2, PTP4A3, CCNG1, ERCC3, CASP2, ZBTB17, SCMH1, CRADD, LATS2, CDK4, BIRC6, CDKN2D, DDB2, NDN, CDKN1A, RBL2, TGFBI, TP53, PRIM2, TBX2, CTCF, TP53INP1, CKS1B, BRF1, KDM2B, EI24, ZNF346, CLIC4, PEG3

Caption: IPA was performed for validated targets of miR-295 from this and prior studies , , , and identified the network, “Cell Death, Cell Cycle, Cellular Function and Maintenance,” which centers around p53. Solid lines indicate direct interactions and dashed lines indicate indirect interactions. Validated targets of miR-295 are shown in red and computationally predicted targets are shown in orange.
